Reaction: (2E)-geranyl diphosphate (MNXM100) + selenophosphate (MNXM1339) + a 5-[(methylamino)methyl]-2-thiouridine34 in tRNA (MNXM147921) + H(+) (MNXM1) + H2O (WATER) = diphosphate (MNXM11) + a 5-methylaminomethyl-2-selenouridine34 in tRNA (MNXM19415) + (2E)-thiogeraniol (MNXM747298) + phosphate (MNXM9)
Mass and charge balanced.
Compounds:
- (2E)-geranyl diphosphate (MNXM100; chebi:58057), C10H17O7P2, charge -3, SMILES CC(C)=CCC/C(C)=C/COP(=O)([O-])OP(=O)([O-])[O-]
- selenophosphate (MNXM1339; chebi:16144), O3PSe, charge -3, SMILES [O-]P([O-])([O-])=[Se]
- a 5-[(methylamino)methyl]-2-thiouridine34 in tRNA (MNXM147921; metacycM:tRNA-Containing-5MeAminoMe-2-ThioU), C11H16N3O11P2S*2, charge -1, SMILES [*]OP(=O)([O-])OC[C@H]1O[C@@H](N2C=C(C[NH2+]C)C(=O)NC2=S)[C@H](O)[C@@H]1OP(=O)([O-])O[*]
- H(+) (MNXM1; mnx:PROTON), H, charge 1, SMILES [H+]
- H2O (WATER; mnx:WATER), H2O, charge 0, SMILES [H]O[H]
- diphosphate (MNXM11; chebi:33019), HO7P2, charge -3, SMILES [H]OP(=O)([O-])OP(=O)([O-])[O-]
- a 5-methylaminomethyl-2-selenouridine34 in tRNA (MNXM19415; metacycM:Mnm5Se2U-containing-tRNAs), C11H16N3O11P2Se*2, charge -1, SMILES [*]OP(=O)([O-])OC[C@H]1O[C@@H](N2C=C(C[NH2+]C)C(=O)NC2=[Se])[C@H](O)[C@@H]1OP(=O)([O-])O[*]
- (2E)-thiogeraniol (MNXM747298; chebi:143703), C10H18S, charge 0, SMILES CC(C)=CCC/C(C)=C/CS
- phosphate (MNXM9; chebi:43474), HO4P, charge -2, SMILES [H]OP(=O)([O-])[O-]

The same reaction in each source database:
- MetaCyc: selenophosphate + a 5-[(methylamino)methyl]-2-thiouridine34 in tRNA + geranyl diphosphate + H2O => a 5-methylaminomethyl-2-selenouridine34 in tRNA + (2E)-3,7-dimethylocta-2,6-diene-1-thiol + diphosphate + phosphate

Names: tRNA 2-selenouridine synthase
EC numbers: 2.9.1.3 (tRNA 2-selenouridine synthase)
Source identifiers: MetaCyc RXN0-2281
MetaNetX MNXR123140
